One subsystem of iEC1372_W3110, a genome-scale metabolic model of Escherichia coli str. K-12 substr. W3110: 15 reactions and 10 genes.
The model file names no subsystems; reactions are grouped by the subsystem or pathway that their identifiers have in BiGG, VMH, KEGG or MetaCyc, so a group may be only a fragment of its pathway.

1. Murein polymerizing transglycosylase
   2 Undecaprenyl-diphospho-N-acetylmuramoyl-(N-acetylglucosamine)-L-ala-D-glu-meso-2,6-diaminopimeloyl-D-ala-D-ala [cytosol] → 2 H+ [cytosol] + Two linked disacharide pentapeptide murein units (uncrosslinked, middle of chain) [periplasm] + 2 Undecaprenyl diphosphate [cytosol]
   Genes: (mrcA [Y7U_RS20220] and Y7U_RS05585) or (mrcB [Y7U_RS00760] and Y7U_RS05585) or (Y7U_RS05585 and Y7U_RS13135)

2. Murein L,D-carboxypeptidase (murein5p5p) (periplasm), EC 3.4.17.13
   H2O + Two linked disacharide pentapeptide murein units (uncrosslinked, middle of chain) → D-Alanyl-D-alanine + Two linked disacharide pentapeptide and tripeptide murein units (uncrosslinked, middle of chain)  (periplasm)

3. Murein D,D-carboxypeptidase (murein5p3p) (periplasm), EC 3.4.16.4
   H2O + Two linked disacharide pentapeptide and tripeptide murein units (uncrosslinked, middle of chain) → D-Alanine + Two linked disacharide tetrapeptide and tripeptide murein units (uncrosslinked, middle of chain)  (periplasm)
   Genes: Y7U_RS03295 or Y7U_RS16485 or Y7U_RS04360 or Y7U_RS10515

4. Murein L,D-carboxypeptidase (murein4p3p) (periplasm), EC 3.4.17.13
   H2O + Two linked disacharide tetrapeptide and tripeptide murein units (uncrosslinked, middle of chain) → D-Alanine + Two linked disacharide tripeptide murein units (uncrosslinked, middle of chain)  (periplasm)

5. Murein polymerizing transglycosylase 2 (three linked units)
   Two linked disacharide pentapeptide murein units (uncrosslinked, middle of chain) [periplasm] + Undecaprenyl-diphospho-N-acetylmuramoyl-(N-acetylglucosamine)-L-ala-D-glu-meso-2,6-diaminopimeloyl-D-ala-D-ala [cytosol] → H+ [cytosol] + Three linked disacharide pentapeptide murein units (uncrosslinked, middle of chain) [periplasm] + Undecaprenyl diphosphate [cytosol]
   Genes: (mrcA [Y7U_RS20220] and Y7U_RS05585) or (mrcB [Y7U_RS00760] and Y7U_RS05585) or (Y7U_RS05585 and Y7U_RS13135)

6. Murein crosslinking transpeptidase 1A:(A2pm->D-ala) (periplasm)
   Three linked disacharide pentapeptide murein units (uncrosslinked, middle of chain) → 2 D-Alanine + Three disacharide linked murein units (pentapeptide crosslinked tetrapeptide (A2pm->D-ala) tetrapeptide corsslinked tetrapeptide (A2pm->D-ala)) (middle of chain)  (periplasm)
   Genes: Y7U_RS00430 or Y7U_RS03310 or mrcA [Y7U_RS20220] or mrcB [Y7U_RS00760]

7. Murein D,D-carboxypeptidase (murein5px4px4p) (periplasm), EC 3.4.16.4
   H2O + Three disacharide linked murein units (pentapeptide crosslinked tetrapeptide (A2pm->D-ala) tetrapeptide corsslinked tetrapeptide (A2pm->D-ala)) (middle of chain) → D-Alanine + Three disacharide linked murein units (tetrapeptide crosslinked tetrapeptide (A2pm->D-ala) & tetrapeptide corsslinked tetrapeptide (A2pm->D-ala)) (middle of chain)  (periplasm)
   Genes: Y7U_RS03295 or Y7U_RS16485 or Y7U_RS04360 or Y7U_RS10515

8. Murein crosslinking transpeptidase 1A:(A2pm->D-ala) (periplasm)
   Two linked disacharide pentapeptide murein units (uncrosslinked, middle of chain) → D-Alanine + Two disacharide linked murein units, pentapeptide crosslinked tetrapeptide (A2pm->D-ala) (middle of chain)  (periplasm)
   Genes: Y7U_RS00430 or Y7U_RS03310 or mrcB [Y7U_RS00760] or mrcA [Y7U_RS20220]

9. Murein L,D-carboxypeptidase (murein5px4p) (periplasm), EC 3.4.17.13
   H2O + Two disacharide linked murein units, pentapeptide crosslinked tetrapeptide (A2pm->D-ala) (middle of chain) → D-Alanyl-D-alanine + Two disacharide linked murein units, tripeptide crosslinked tetrapeptide (A2pm->D-ala) (middle of chain)  (periplasm)

10. Murein D,D-carboxypeptidase (murein5px4p) (periplasm), EC 3.4.16.4
   H2O + Two disacharide linked murein units, pentapeptide crosslinked tetrapeptide (A2pm->D-ala) (middle of chain) → D-Alanine + Two disacharide linked murein units, tetrapeptide corsslinked tetrapeptide (A2pm->D-ala) (middle of chain)  (periplasm)
   Genes: Y7U_RS03295 or Y7U_RS16485 or Y7U_RS04360 or Y7U_RS10515

11. Murein crosslinking transpeptidase 1B:(A2pm->A2pm) (periplasm)
   Two linked disacharide pentapeptide murein units (uncrosslinked, middle of chain) → D-Alanyl-D-alanine + Two disacharide linked murein units, pentapeptide corsslinked tripeptide (A2pm->A2pm) (middle of chain)  (periplasm)
   Genes: mrcB [Y7U_RS00760] or mrcA [Y7U_RS20220]

12. Murein L,D-carboxypeptidase (murein5px3p) (periplasm), EC 3.4.17.13
   H2O + Two disacharide linked murein units, pentapeptide corsslinked tripeptide (A2pm->A2pm) (middle of chain) → D-Alanyl-D-alanine + Two disacharide linked murein units, tripeptide crosslinked tripeptide (A2pm->A2pm) (middle of chain)  (periplasm)

13. Murein D,D-carboxypeptidase (murein5p5p) (periplasm), EC 3.4.16.4
   H2O + Two linked disacharide pentapeptide murein units (uncrosslinked, middle of chain) → D-Alanine + Two linked disacharide pentapeptide and tetrapeptide murein units (uncrosslinked, middle of chain)  (periplasm)
   Genes: Y7U_RS03295 or Y7U_RS16485 or Y7U_RS04360 or Y7U_RS10515

14. Murein D,D-carboxypeptidase (murein5p4p) (periplasm), EC 3.4.16.4
   H2O + Two linked disacharide pentapeptide and tetrapeptide murein units (uncrosslinked, middle of chain) → D-Alanine + Two linked disacharide tetrapeptide murein units (uncrosslinked, middle of chain)  (periplasm)
   Genes: Y7U_RS03295 or Y7U_RS16485 or Y7U_RS04360 or Y7U_RS10515

15. Murein L,D-carboxypeptidase (murein4p4p) (periplasm), EC 3.4.17.13
   H2O + Two linked disacharide tetrapeptide murein units (uncrosslinked, middle of chain) → D-Alanine + Two linked disacharide tetrapeptide and tripeptide murein units (uncrosslinked, middle of chain)  (periplasm)

Subsystem: Murein Biosynthesis